Next phase in the development of 13C isotopically non-stationary metabolic flux analysis
The next phase in the development of 13C isotopically non-stationary metabolic flux analysis. Thomas Wieloch. J Exp Bot. 2021 Sep 30;72(18):6087-6090. PMC8483781, F1

Reaction networks of published 13C-INST-MFA studies. Black: network as programmed by ; study 1) including reactions of the Calvin–Benson cycle, photorespiration, starch and sucrose biosynthesis, glycolysis, the tricarboxylic acid cycle, and amino acid biosynthesis. Blue: add-ons to the network of study 1 by ; study 2) including reactions of the oxidative pentose phosphate pathway, fatty acid biosynthesis, and the tricarboxylic acid cycle. Orange: 13C-enriched compound (label) entering the reaction network. Reactions inside the green box were programmed as chloroplast localized, while reactions outside the box were programmed as either cytosolic or without a compartment identifier. Abbreviations: 2PGA, 2-phosphoglycerate; 3PGA, 3-phosphoglycerate; 6PG, 6-phosphogluconate; ACA, acetyl-CoA; ADPG, ADP-glucose; AKG, α-ketoglutarate; ALA, alanine; ASN, asparagine; ASP, aspartate; CIT, citrate; E4P, erythrose 4-phosphate; EC2, enzyme-bound two-carbon fragment; F6P, fructose 6-phosphate; FBP, fructose 1,6-bisphosphate; FUM, fumarate; G1P, glucose 1-phosphate; G6P, glucose 6-phosphate; GA, glycerate; GLN, glutamine; GLU, glutamate; GLY, glycine; ICI, isocitrate; MAL, malate; OAA, oxaloacetate; PEP, phosphoenolpyruvate; PRO, proline; PYR, pyruvate; R5P, ribose 5-phosphate; RU5P, ribulose 5-phosphate; RUBP, ribulose 1,5-bisphosphate; S6P, sucrose 6-phosphate; S7P, sedoheptulose 7-phosphate; SBP, sedoheptulose 1,7-bisphosphate; SER, serine; SFrc, fructosyl moiety of S6P; SGlc, glucosyl moiety of S6P; SUC, succinate; THR, threonine; TP; triose phosphate (glyceraldehyde 3-phosphate and dihydroxyacetone phosphate); UDPG, UDP-glucose; X5P, xylulose 5-phosphate; νC, Rubisco carboxylation flux; νO, Rubisco oxygenation flux; νOPPP, OPPP flux; νSucrose, flux into sucrose; νStarch, flux into starch.
